Oliveira2022 - GSM Model of the Xylella fastidiosa’s_iMS508 (BioModels MODEL2205020002): Arachidonic acid metabolism
Organism: Xylella fastidiosa
4 reactions and 2 genes.

1. LeukotrieneA4+H2O=>LeukotrieneB4, EC 3.3.2.6
   H2O + Leukotriene A4 => Leukotriene B4  (cytoplasmic)
   Genes: B9J09_RS07390

2. 2Glutathione+15(S)-HPETE=>Glutathionedisulfide+(15S)-15-Hydroxy-5,8,11-cis-13-trans-eicosatetraenoate+H2O, EC 1.11.1.9
   2 Glutathione + 15(S)-HPETE => Glutathione disulfide + H2O + (15S)-15-Hydroxy-5,8,11-cis-13-trans-eicosatetraenoate  (periplasmic)
   Genes: B9J09_RS06805

3. LeukotrieneA4+H2O=>LeukotrieneB4, EC 3.3.2.6
   Leukotriene A4 + H2O => Leukotriene B4  (periplasmic)
   Genes: B9J09_RS07390

4. 2Glutathione+5(S)-HPETE=>Glutathionedisulfide+5(S)-HETE+H2O, EC 1.11.1.9
   2 Glutathione + 5(S)-HPETE => Glutathione disulfide + H2O + 5(S)-HETE  (periplasmic)
   Genes: B9J09_RS06805